Prenol
KEGG compound C17628

Reactions:
  Prenyl diphosphate + H2O <=> Prenol + Diphosphate (R03541, EC 3.1.7.1)

Comment:
  Generic compound in reaction hierarchy

Cross-references:
  PubChem: 96023972
  ChEBI: 16019
